Galactinol + H2O <=> myo-Inositol + D-Galactose
KEGG reaction R06093

Equation
Galactinol + H2O <=> myo-Inositol + D-Galactose

Compounds
  H2O (C00001, H2O)
  D-Galactose (C00124, C6H12O6)
  myo-Inositol (C00137, C6H12O6)

Enzymes
  alpha-galactosidase (EC 3.2.1.22)

Comment
  Same as: R01194
